One subsystem of Koduru2022 - Lactococcus lactis subsp. cremoris NZ9000 (BioModels MODEL2210190009), a genome-scale metabolic model of Lactococcus cremoris subsp. cremoris NZ9000: 6 reactions and 9 genes.

reaction | equation | compartment | EC | gene rule | PMID
acetylornithine deacetylase | N2 Acetyl L ornithine + H2O → Acetate + L_Ornithine | cytoplasm | 3.5.1.16 | COBRAProtein26 or COBRAProtein27 | -
ornithine carbamoyltransferase | Carbamoyl_phosphate + L_Ornithine ⇌ L_Citrulline + H + Phosphate | cytoplasm | 2.1.3.3 | COBRAProtein403 or COBRAProtein402 | -
ornithine cyclodeaminase | L_Ornithine → H + Ammonia + L_Proline | cytoplasm | 4.3.1.12 | COBRAProtein411 | -
L ornithine carboxy lyase putrescine forming | H + L_Ornithine → CO2 + Putrescine | cytoplasm | 4.1.1.17 | COBRAProtein170 | -
Carbamate kinase reversible | ATP + CO2 + Ammonium ⇌ ADP + Carbamoyl_phosphate + 2 H | cytoplasm | 2.7.2.2 | COBRAProtein123 or COBRAProtein122 | -
pyrroline 5 carboxylate reductase | 1 Pyrroline 5 carboxylate + 2 H + Nicotinamide adenine dinucleotide phosphate reduced → NADP+ + L_Proline | cytoplasm | 1.5.1.2 | COBRAProtein414 | -

Subsystem: Arginine and Proline Metabolism